EC 2.1.1.108: 6-hydroxymellein O-methyltransferase

Reaction catalysed:
- 6-hydroxymellein + S-adenosyl-L-methionine = 6-methoxymellein + S-adenosyl-L-homocysteine + H(+)
Comments:
- 3,4-Dehydro-6-hydroxymellein can also act as acceptor.
- 6-Methoxymellein is a phytoalexin produced by carrot tissue.
Class: Transferases (EC 2.-.-.-) > Transferring one-carbon groups (EC 2.1.-.-) > Methyltransferases (EC 2.1.1.-)
Rhea reactions: 6-hydroxymellein + S-adenosyl-L-methionine = 6-methoxymellein + S-adenosyl-L-homocysteine + H(+) (RHEA:15201)
